MNXR186487: reaction in the MetaNetX namespace

Reaction: FakB (MNXM1101058) + Fatty-Acids (MNXM728578) = Fatty-Acid-FAKB (MNXM1101077)
Not balanced or not checked.
Compounds:
- FakB (MNXM1101058; seedM:cpd36646)
- Fatty-Acids (MNXM728578; seedM:cpd27058), CHO2*, charge 0, SMILES [*]C(=O)O[H]
- Fatty-Acid-FAKB (MNXM1101077; seedM:cpd36762)

The same reaction in each source database:
- ModelSEED rxn45758: Fatty-Acids + FakB = Fatty-Acid-FAKB
